# PPP1R16B
Type: protein
Organism: Homo sapiens
Identifier: Q96T49
Protein name: Protein phosphatase 1 regulatory inhibitor subunit 16B

Curated causal relations that act on it:
- PRKCA (Protein kinase C alpha type) down-regulates the activity of PPP1R16B by phosphorylation at Ser331 (SQLRHKSsLSRRTSS).
  Evidence (PMID 27939168; in vitro; done): PKCα phosphorylated the full length recombinant TIMAP in in vitro kinase assay and Ser331 of TIMAP was shown to be phosphorylated by PKC. Phosphorylation of TIMAP upon PKC activation in endothelial cells results in enrichment of TIMAP in the membrane, but no such change can be observed in PKC depleted cells. Phosphorylation state of TIMAP, through affecting PP1 activity, has a remarkable effect on endothelial barrier function.